# Biosynthesis of type II polyketide products (links and references)
KEGG reference pathway map01057

Modules
* Dihydrokalafungin biosynthesis, octaketide => dihydrokalafungin (M00779)
* Tetracycline/oxytetracycline biosynthesis, pretetramide => tetracycline/oxytetracycline (M00780)
* Nogalavinone/aklavinone biosynthesis, deoxynogalonate/deoxyaklanonate => nogalavinone/aklavinone (M00781)
* Mithramycin biosynthesis, 4-demethylpremithramycinone => mithramycin (M00782)
* Tetracenomycin C/8-demethyltetracenomycin C biosynthesis, tetracenomycin F2 => tetracenomycin C/8-demethyltetracenomycin C (M00783)
* Elloramycin biosynthesis, 8-demethyltetracenomycin C => elloramycin A (M00784)
* Chlortetracycline biosynthesis, pretetramide => chlortetracycline (M00823)

Related pathways
* Tetracycline biosynthesis (map00253)
* Biosynthesis of type II polyketide backbone (map01056)

References
* Taguchi T et al. Possible involvement of ActVI-ORFA in transcriptional regulation of actVI tailoring-step genes for actinorhodin biosynthesis. FEMS Microbiol Lett 269:234-9 (2007) doi:10.1111/j.1574-6968.2007.00627.x
* Ichinose K et al. Cloning, sequencing and heterologous expression of the medermycin biosynthetic gene cluster of Streptomyces sp. AM-7161: towards comparative analysis of the benzoisochromanequinone gene clusters. Microbiology 149:1633-45 (2003) doi:10.1099/mic.0.26310-0
* Li A et al. Functional studies on a ketoreductase gene from Streptomyces sp. AM-7161 to control the stereochemistry in medermycin biosynthesis. Bioorg Med Chem 13:6856-63 (2005) doi:10.1016/j.bmc.2005.07.060
* Ichinose K et al. The granaticin biosynthetic gene cluster of Streptomyces violaceoruber Tu22: sequence analysis and expression in a heterologous host. Chem Biol 5:647-59 (1998) PMID:9831526
* Hopwood DA. Genetic Contributions to Understanding Polyketide Synthases. Chem Rev 97:2465-2498 (1997) doi:10.1021/cr960034i
* Fernandez-Moreno MA et al. DNA sequence and functions of the actVI region of the actinorhodin biosynthetic gene cluster of Streptomyces coelicolor A3(2). J Biol Chem 269:24854-63 (1994) PMID:7929165
* Itoh T et al. Actinorhodin biosynthesis: structural requirements for post-PKS tailoring intermediates revealed by functional analysis of ActVI-ORF1 reductase. Biochemistry 46:8181-8 (2007) doi:10.1021/bi700190p
* Ichinose K et al. Functional complementation of pyran ring formation in actinorhodin biosynthesis in Streptomyces coelicolor A3(2) by ketoreductase genes for granaticin biosynthesis. J Bacteriol 183:3247-50 (2001) doi:10.1128/JB.183.10.3247-3250.2001
* Taguchi T et al. A new mode of stereochemical control revealed by analysis of the biosynthesis of dihydrogranaticin in Streptomyces violaceoruber Tu22. J Am Chem Soc 123:11376-80 (2001) doi:10.1021/ja015981+
* Taguchi T et al. Remarkably different structures and reaction mechanisms of ketoreductases for the opposite stereochemical control in the biosynthesis of BIQ antibiotics. Bioorg Med Chem 12:5917-27 (2004) doi:10.1016/j.bmc.2004.08.026
* Okamoto S et al. Biosynthesis of actinorhodin and related antibiotics: discovery of alternative routes for quinone formation encoded in the act gene cluster. Chem Biol 16:226-36 (2009) doi:10.1016/j.chembiol.2009.01.015
* Valton J et al. Mechanism and regulation of the Two-component FMN-dependent monooxygenase ActVA-ActVB from Streptomyces coelicolor. J Biol Chem 283:10287-96 (2008) doi:10.1074/jbc.M709730200
* Valton J et al. An aromatic hydroxylation reaction catalyzed by a two-component FMN-dependent Monooxygenase. The ActVA-ActVB system from Streptomyces coelicolor. J Biol Chem 281:27-35 (2006) doi:10.1074/jbc.M506146200
* Valton J et al. A two-component flavin-dependent monooxygenase involved in actinorhodin biosynthesis in Streptomyces coelicolor. J Biol Chem 279:44362-9 (2004) doi:10.1074/jbc.M407722200
* Ellis HR. The FMN-dependent two-component monooxygenase systems. Arch Biochem Biophys 497:1-12 (2010) doi:10.1016/j.abb.2010.02.007
* Filisetti L et al. Mechanism and substrate specificity of the flavin reductase ActVB from Streptomyces coelicolor. J Biol Chem 278:296-303 (2003) doi:10.1074/jbc.M209689200
* Kendrew SG et al. Identification of a monooxygenase from Streptomyces coelicolor A3(2) involved in biosynthesis of actinorhodin: purification and characterization of the recombinant enzyme. J Bacteriol 179:4305-10 (1997) PMID:9209048
* Sciara G et al. The structure of ActVA-Orf6, a novel type of monooxygenase involved in actinorhodin biosynthesis. EMBO J 22:205-15 (2003) doi:10.1093/emboj/cdg031
* Fetzner S and Steiner RA. Cofactor-independent oxidases and oxygenases. Appl Microbiol Biotechnol 86:791-804 (2010) doi:10.1007/s00253-010-2455-0
* Krohn K (ed). Anthracycline Chemistry and Biology I : Biological Occurence and Biosynthesis, Synthesis and Chemistry Topics in Current Chemistry 282 (2008)
* Torkkell S et al. The entire nogalamycin biosynthetic gene cluster of Streptomyces nogalater: characterization of a 20-kb DNA region and generation of hybrid structures. Mol Genet Genomics 266:276-88 (2001) doi:10.1007/s004380100554
* Grocholski T et al. Crystal structure of the cofactor-independent monooxygenase SnoaB from Streptomyces nogalater: implications for the reaction mechanism. Biochemistry 49:934-44 (2010) doi:10.1021/bi901985b
* Koskiniemi H et al. Expression, purification and crystallization of the cofactor-independent monooxygenase SnoaB from the nogalamycin biosynthetic pathway. Acta Crystallogr Sect F Struct Biol Cryst Commun 65:256-9 (2009) doi:10.1107/S1744309109001389
* Chung JY et al. Expression, purification, and characterization of AknX anthrone oxygenase, which is involved in aklavinone biosynthesis in Streptomyces galilaeus. J Bacteriol 184:6115-22 (2002) doi:10.1128/JB.184.22.6115-6122.2002
* Dickens ML et al. Analysis of clustered genes encoding both early and late steps in daunomycin biosynthesis by Streptomyces sp. strain C5. J Bacteriol 177:536-43 (1995) PMID:7836284
* Torkkell S et al. Identification of a cyclase gene dictating the C-9 stereochemistry of anthracyclines from Streptomyces nogalater. Antimicrob Agents Chemother 44:396-9 (2000) doi:10.1128/AAC.44.2.396-399.2000
* Sultana A et al. Structure of the polyketide cyclase SnoaL reveals a novel mechanism for enzymatic aldol condensation. EMBO J 23:1911-21 (2004) doi:10.1038/sj.emboj.7600201
* Kallio P et al. Crystal structure of the polyketide cyclase AknH with bound substrate and product analogue: implications for catalytic mechanism and product stereoselectivity. J Mol Biol 357:210-20 (2006) doi:10.1016/j.jmb.2005.12.064
* Dickens ML et al. Cloning, sequencing, and analysis of aklaviketone reductase from Streptomyces sp. strain C5. J Bacteriol 178:3384-8 (1996) PMID:8655529
* Leimkuhler C et al. Characterization of rhodosaminyl transfer by the AknS/AknT glycosylation complex and its use in reconstituting the biosynthetic pathway of aclacinomycin A. J Am Chem Soc 129:10546-50 (2007) doi:10.1021/ja072909o
* Lu W et al. AknT is an activating protein for the glycosyltransferase AknS in L-aminodeoxysugar transfer to the aglycone of aclacinomycin A. Chem Biol 12:527-34 (2005) doi:10.1016/j.chembiol.2005.02.016
* Lu W et al. AknK is an L-2-deoxyfucosyltransferase in the biosynthesis of the anthracycline aclacinomycin A. Biochemistry 43:4548-58 (2004) doi:10.1021/bi035945i
* Alexeev I et al. Aclacinomycin oxidoreductase (AknOx) from the biosynthetic pathway of the antibiotic aclacinomycin is an unusual flavoenzyme with a dual active site. Proc Natl Acad Sci U S A 104:6170-5 (2007) doi:10.1073/pnas.0700579104
* Lindqvist Y et al. Structural basis for substrate recognition and specificity in aklavinone-11-hydroxylase from rhodomycin biosynthesis. J Mol Biol 393:966-77 (2009) doi:10.1016/j.jmb.2009.09.003
* Malla S et al. Limitations in doxorubicin production from Streptomyces peucetius. Microbiol Res 165:427-35 (2010) doi:10.1016/j.micres.2009.11.006
* Otten SL et al. Cloning and characterization of the Streptomyces peucetius dnrQS genes encoding a daunosamine biosynthesis enzyme and a glycosyl transferase involved in daunorubicin biosynthesis. J Bacteriol 177:6688-92 (1995) PMID:7592454
* Malla S et al. Enhancement of doxorubicin production by expression of structural sugar biosynthesis and glycosyltransferase genes in Streptomyces peucetius. J Biosci Bioeng 108:92-8 (2009) doi:10.1016/j.jbiosc.2009.03.002
* Dickens ML et al. In vivo and in vitro bioconversion of epsilon-rhodomycinone glycoside to doxorubicin: functions of DauP, DauK, and DoxA. J Bacteriol 179:2641-50 (1997) PMID:9098063
* Lomovskaya N et al. Doxorubicin overproduction in Streptomyces peucetius: cloning and characterization of the dnrU ketoreductase and dnrV genes and the doxA cytochrome P-450 hydroxylase gene. J Bacteriol 181:305-18 (1999) PMID:9864344
* Jansson A et al. Aclacinomycin 10-hydroxylase is a novel substrate-assisted hydroxylase requiring S-adenosyl-L-methionine as cofactor. J Biol Chem 280:3636-44 (2005) doi:10.1074/jbc.M412095200
* Wohlert SE et al. Production of aromatic minimal polyketides by the daunorubicin polyketide synthase genes reveals the incompatibility of the heterologous DpsY and JadI cyclases. J Nat Prod 64:1077-80 (2001) doi:10.1021/np010067f
* Zhou H et al. Cyclization of aromatic polyketides from bacteria and fungi. Nat Prod Rep 27:839-68 (2010) doi:10.1039/b911518h
* Hertweck C et al. Type II polyketide synthases: gaining a deeper insight into enzymatic teamwork. Nat Prod Rep 24:162-90 (2007) doi:10.1039/b507395m
* Chen Y et al. Characterization of JadH as an FAD- and NAD(P)H-dependent bifunctional hydroxylase/dehydrase in jadomycin biosynthesis. Chembiochem 11:1055-60 (2010) doi:10.1002/cbic.201000178
* Rix U et al. The oxidative ring cleavage in jadomycin biosynthesis: a multistep oxygenation cascade in a biosynthetic black box. Chembiochem 6:838-45 (2005) doi:10.1002/cbic.200400395
* Chen YH et al. Functional analyses of oxygenases in jadomycin biosynthesis and identification of JadH as a bifunctional oxygenase/dehydrase. J Biol Chem 280:22508-14 (2005) doi:10.1074/jbc.M414229200
* Borissow CN et al. Stereochemical integrity of oxazolone ring-containing jadomycins. Chembiochem 8:1198-203 (2007) doi:10.1002/cbic.200700204
* Mittler M et al. Structure and action of the C-C bond-forming glycosyltransferase UrdGT2 involved in the biosynthesis of the antibiotic urdamycin. J Mol Biol 372:67-76 (2007) doi:10.1016/j.jmb.2007.06.005
* Trefzer A et al. Function of glycosyltransferase genes involved in urdamycin A biosynthesis. Chem Biol 7:133-42 (2000) doi:10.1016/S1074-5521(00)00079-X
* Hoffmeister D et al. Two sequence elements of glycosyltransferases involved in urdamycin biosynthesis are responsible for substrate specificity and enzymatic activity. Chem Biol 8:557-67 (2001) doi:10.1016/S1074-5521(01)00039-4
* Rohr J et al. Investigations on the biosynthesis of the angucycline group antibiotics aquayamycin and the urdamycins A and B. Results from the structural analysis of novel blocked mutant products. J Org Chem 58:2547-51 (1993) doi:10.1021/jo00061a032
* Zhu L et al. Identification of the function of gene lndM2 encoding a bifunctional oxygenase-reductase involved in the biosynthesis of the antitumor antibiotic landomycin E by Streptomyces globisporus 1912 supports the originally assigned structure for landomycinone. J Org Chem 70:631-8 (2005) doi:10.1021/jo0483623
* Baig I et al. On the acceptor substrate of C-glycosyltransferase UrdGT2: three prejadomycin C-Glycosides from an engineered mutant of Streptomyces globisporus 1912 DeltalndE(urdGT2). Angew Chem Int Ed Engl 45:7842-6 (2006) doi:10.1002/anie.200603176
* Ostash B et al. Generation of new landomycins by combinatorial biosynthetic manipulation of the LndGT4 gene of the landomycin E cluster in S. globisporus. Chem Biol 11:547-55 (2004) doi:10.1016/j.chembiol.2004.03.011
* Lombo F et al. The aureolic acid family of antitumor compounds: structure, mode of action, biosynthesis, and novel derivatives. Appl Microbiol Biotechnol 73:1-14 (2006) doi:10.1007/s00253-006-0511-6
* Trefzer A et al. Rationally designed glycosylated premithramycins: hybrid aromatic polyketides using genes from three different biosynthetic pathways. J Am Chem Soc 124:6056-62 (2002) doi:10.1021/ja017385l
* Lozano MJ et al. Characterization of two polyketide methyltransferases involved in the biosynthesis of the antitumor drug mithramycin by Streptomyces argillaceus. J Biol Chem 275:3065-74 (2000) doi:10.1074/jbc.275.5.3065
* Blanco G et al. Characterization of two glycosyltransferases involved in early glycosylation steps during biosynthesis of the antitumor polyketide mithramycin by Streptomyces argillaceus. Mol Gen Genet 262:991-1000 (2000) doi:10.1007/PL00008667
* Nur-e-Alam M et al. Elucidation of the glycosylation sequence of mithramycin biosynthesis: isolation of 3A-deolivosylpremithramycin B and its conversion to premithramycin B by glycosyltransferase MtmGII. Chembiochem 6:632-6 (2005) doi:10.1002/cbic.200400309
* Fernandez E et al. Identification of two genes from Streptomyces argillaceus encoding glycosyltransferases involved in transfer of a disaccharide during biosynthesis of the antitumor drug mithramycin. J Bacteriol 180:4929-37 (1998) PMID:9733697
* Beam MP et al. Crystal structure of Baeyer-Villiger monooxygenase MtmOIV, the key enzyme of the mithramycin biosynthetic pathway . Biochemistry 48:4476-87 (2009) doi:10.1021/bi8023509
* Wang C et al. Crystallization and X-ray diffraction properties of Baeyer-Villiger monooxygenase MtmOIV from the mithramycin biosynthetic pathway in Streptomyces argillaceus. Acta Crystallogr Sect F Struct Biol Cryst Commun 61:1023-6 (2005) doi:10.1107/S1744309105033221
* Rodriguez D et al. Purification and characterization of a monooxygenase involved in the biosynthetic pathway of the antitumor drug mithramycin. J Bacteriol 185:3962-5 (2003) doi:10.1128/JB.185.13.3962-3965.2003
* Hutchinson CR. Biosynthetic Studies of Daunorubicin and Tetracenomycin C. Chem Rev 97:2525-2536 (1997) doi:10.1021/cr960022x
* Summers RG et al. The tcmVI region of the tetracenomycin C biosynthetic gene cluster of Streptomyces glaucescens encodes the tetracenomycin F1 monooxygenase, tetracenomycin F2 cyclase, and, most likely, a second cyclase. J Bacteriol 175:7571-80 (1993) PMID:8244926
* Shen B and Hutchinson CR. Tetracenomycin F2 cyclase: intramolecular aldol condensation in the biosynthesis of tetracenomycin C in Streptomyces glaucescens. Biochemistry 32:11149-54 (1993) PMID:8218177
* Shen B and Hutchinson CR. Tetracenomycin F1 monooxygenase: oxidation of a naphthacenone to a naphthacenequinone in the biosynthesis of tetracenomycin C in Streptomyces glaucescens. Biochemistry 32:6656-63 (1993) PMID:8329392
* Summers RG et al. Nucleotide sequence of the tcmII-tcmIV region of the tetracenomycin C biosynthetic gene cluster of Streptomyces glaucescens and evidence that the tcmN gene encodes a multifunctional cyclase-dehydratase-O-methyl transferase. J Bacteriol 174:1810-20 (1992) PMID:1548230
* Ames BD et al. Crystal structure and functional analysis of tetracenomycin ARO/CYC: implications for cyclization specificity of aromatic polyketides. Proc Natl Acad Sci U S A 105:5349-54 (2008) doi:10.1073/pnas.0709223105
* Rafanan ER Jr et al. Triple hydroxylation of tetracenomycin A2 to tetracenomycin C involving two molecules of O(2) and one molecule of H(2)O. Org Lett 2:3225-7 (2000) doi:10.1021/ol0002267
* Ramos A et al. Biosynthesis of elloramycin in Streptomyces olivaceus requires glycosylation by enzymes encoded outside the aglycon cluster. Microbiology 154:781-8 (2008) doi:10.1099/mic.0.2007/014035-0
* Patallo EP et al. Deoxysugar methylation during biosynthesis of the antitumor polyketide elloramycin by Streptomyces olivaceus. Characterization of three methyltransferase genes. J Biol Chem 276:18765-74 (2001) doi:10.1074/jbc.M101225200
* PubMed ids linked to this entry: 10639368, 10652287, 10660060, 10662691, 11009387, 11325954, 11376004, 11410375, 11520231, 11683270, 11707113, 11851466, 11851469, 12022840, 12399480, 12417584, 12514126, 12813091, 12855716, 15071504, 15078101, 15123249, 15297451, 1548230, 15498668, 15548527, 15651811, 15712316, 15776503, 15817470, 15911373, 16169737, 16267053, 16414075, 16511225, 17013601, 17061307, 17227452, 17268612, 17395717, 17570722, 17579485, 17640665, 17685523, 18245777, 18310024, 18388203, 19246012, 19255477, 19364090, 19619853, 19744497, 20052967, 20116225, 20157809, 20193654, 20358042, 20422670, 7592454, 7836284, 7929165, 8218177, 8244926, 8329392, 8655529, 9733697, 9831526, 9864344, 9098063, 9209048
